SBML model, repository systemsomicslab/MSLipidMapper: Metabolism of lipids (part 11 of 11)

Organism: Schizosaccharomyces pombe 972h-
Annotated as: Reactome R-SPO-556833, GO:0006629

This event has been computationally inferred from an event that has been demonstrated in another species.The inference is based on the homology mapping from PANTHER. Briefly, reactions for which all involved PhysicalEntities (in input, output and catalyst) have a mapped orthologue/paralogue (for complexes at least 75% of components must have a mapping) are inferred to the other species. High level events are also inferred for these events to allow for easier navigation.More details and caveats of the event inference in Reactome. For details on PANTHER see also: http://www.pantherdb.org/about.jsp

189. PA is hydrolyzed to 1-acyl LPA by PLA2[1] (OM): PA [mitochondrial outer membrane] [mitochondrial outer membrane] + H2O [cytosol] [cytosol] => LCFA(-) [mitochondrial outer membrane] [mitochondrial outer membrane] + 1-acyl LPA [mitochondrial outer membrane] [mitochondrial outer membrane]
   catalyst: PLA2(1) [cytosol] [cytosol]
   Reactome R-SPO-1482604, GO:0004623, EC 3.1.1.4
   This event has been computationally inferred from an event that has been demonstrated in another species.The inference is based on the homology mapping from PANTHER. Briefly, reactions for which all involved PhysicalEntities (in input, output and catalyst) have a mapped orthologue/paralogue (for complexes at least 75% of components must have a mapping) are inferred to the other species. High level events are also inferred for these events to allow for easier navigation.More details and caveats of the event inference in Reactome. For details on PANTHER see also: http://www.pantherdb.org/about.jsp
190. 1-acyl LPG is acylated to PG by LPGAT: acyl-CoA [cytosol] [cytosol] + 1-acyl LPG [endoplasmic reticulum membrane] [endoplasmic reticulum membrane] => CoA-SH [cytosol] [cytosol] + PG [endoplasmic reticulum membrane] [endoplasmic reticulum membrane]
   catalyst: LPGAT1 [endoplasmic reticulum membrane] [endoplasmic reticulum membrane]
   Reactome R-SPO-1482539, GO:0003841, EC 2.3.1.51
   This event has been computationally inferred from an event that has been demonstrated in another species.The inference is based on the homology mapping from PANTHER. Briefly, reactions for which all involved PhysicalEntities (in input, output and catalyst) have a mapped orthologue/paralogue (for complexes at least 75% of components must have a mapping) are inferred to the other species. High level events are also inferred for these events to allow for easier navigation.More details and caveats of the event inference in Reactome. For details on PANTHER see also: http://www.pantherdb.org/about.jsp
191. PGD2 is reduced to 11-epi-PGF2a by AKRIC3: H+ [cytosol] [cytosol] + PGD2 [cytosol] [cytosol] + NADPH [cytosol] [cytosol] => 11epi-PGF2a [cytosol] [cytosol] + NADP+ [cytosol] [cytosol]
   catalyst: Homologues of AKR1C4 [cytosol] [cytosol]
   Reactome R-SPO-2161614, GO:0036131, EC 1.1.1.188
   This event has been computationally inferred from an event that has been demonstrated in another species.The inference is based on the homology mapping from PANTHER. Briefly, reactions for which all involved PhysicalEntities (in input, output and catalyst) have a mapped orthologue/paralogue (for complexes at least 75% of components must have a mapping) are inferred to the other species. High level events are also inferred for these events to allow for easier navigation.More details and caveats of the event inference in Reactome. For details on PANTHER see also: http://www.pantherdb.org/about.jsp
192. ACSL3,4 ligate CoA to AA to form AA-CoA: AA [cytosol] [cytosol] + ATP [cytosol] [cytosol] + CoA-SH [cytosol] [cytosol] => AMP [cytosol] [cytosol] + H2O [cytosol] [cytosol] + PPi [cytosol] [cytosol] + AA-CoA [cytosol] [cytosol]
   catalyst: ACSL3,4 [endoplasmic reticulum membrane] [endoplasmic reticulum membrane]
   Reactome R-SPO-548843, GO:0004467, EC 6.2.1.3
   This event has been computationally inferred from an event that has been demonstrated in another species.The inference is based on the homology mapping from PANTHER. Briefly, reactions for which all involved PhysicalEntities (in input, output and catalyst) have a mapped orthologue/paralogue (for complexes at least 75% of components must have a mapping) are inferred to the other species. High level events are also inferred for these events to allow for easier navigation.More details and caveats of the event inference in Reactome. For details on PANTHER see also: http://www.pantherdb.org/about.jsp
193. Cholesterol is hydroxylated to 25-hydroxycholesterol: CHOL [cytosol] [cytosol] + H+ [cytosol] [cytosol] + O2 [cytosol] [cytosol] + NADPH [cytosol] [cytosol] => 25OH-CHOL [cytosol] [cytosol] + NADP+ [cytosol] [cytosol] + H2O [cytosol] [cytosol]
   catalyst: CH25H (Fe2+ cofactor) [endoplasmic reticulum membrane] [endoplasmic reticulum membrane]
   Reactome R-SPO-191983, GO:0008395
   This event has been computationally inferred from an event that has been demonstrated in another species.The inference is based on the homology mapping from PANTHER. Briefly, reactions for which all involved PhysicalEntities (in input, output and catalyst) have a mapped orthologue/paralogue (for complexes at least 75% of components must have a mapping) are inferred to the other species. High level events are also inferred for these events to allow for easier navigation.More details and caveats of the event inference in Reactome. For details on PANTHER see also: http://www.pantherdb.org/about.jsp
194. PG is hydrolyzed to 2-acyl LPG by PLA2[14]: PG [endoplasmic reticulum membrane] [endoplasmic reticulum membrane] + H2O [cytosol] [cytosol] => LCFA(-) [endoplasmic reticulum membrane] [endoplasmic reticulum membrane] + 2-acyl LPG [endoplasmic reticulum membrane] [endoplasmic reticulum membrane]
   catalyst: PLA2(14) [cytosol] [cytosol]
   Reactome R-SPO-1482920, GO:0008970, EC 3.1.1.32
   This event has been computationally inferred from an event that has been demonstrated in another species.The inference is based on the homology mapping from PANTHER. Briefly, reactions for which all involved PhysicalEntities (in input, output and catalyst) have a mapped orthologue/paralogue (for complexes at least 75% of components must have a mapping) are inferred to the other species. High level events are also inferred for these events to allow for easier navigation.More details and caveats of the event inference in Reactome. For details on PANTHER see also: http://www.pantherdb.org/about.jsp
195. 2-acyl LPE is acylated to PE by LPEAT: 2-acyl LPE [endoplasmic reticulum membrane] [endoplasmic reticulum membrane] + acyl-CoA [cytosol] [cytosol] => CoA-SH [cytosol] [cytosol] + PE [endoplasmic reticulum membrane] [endoplasmic reticulum membrane]
   catalyst: ale1 [endoplasmic reticulum membrane] [endoplasmic reticulum membrane] (species_11070676)
   Reactome R-SPO-1482646, GO:0047144, EC 2.3.1.52
   This event has been computationally inferred from an event that has been demonstrated in another species.The inference is based on the homology mapping from PANTHER. Briefly, reactions for which all involved PhysicalEntities (in input, output and catalyst) have a mapped orthologue/paralogue (for complexes at least 75% of components must have a mapping) are inferred to the other species. High level events are also inferred for these events to allow for easier navigation.More details and caveats of the event inference in Reactome. For details on PANTHER see also: http://www.pantherdb.org/about.jsp
196. 2-acyl LPC is hydrolyzed to GPCho by PLA2G4C: H2O [cytosol] [cytosol] + 2-acyl LPC [endoplasmic reticulum membrane] [endoplasmic reticulum membrane] => LCFA(-) [endoplasmic reticulum membrane] [endoplasmic reticulum membrane] + GPCho [cytosol] [cytosol]
   catalyst: Homologues of PLA2G4C [endoplasmic reticulum membrane] [endoplasmic reticulum membrane]
   Reactome R-SPO-1482629, GO:0004622, EC 3.1.1.5
   This event has been computationally inferred from an event that has been demonstrated in another species.The inference is based on the homology mapping from PANTHER. Briefly, reactions for which all involved PhysicalEntities (in input, output and catalyst) have a mapped orthologue/paralogue (for complexes at least 75% of components must have a mapping) are inferred to the other species. High level events are also inferred for these events to allow for easier navigation.More details and caveats of the event inference in Reactome. For details on PANTHER see also: http://www.pantherdb.org/about.jsp
197. 4,4-dimethylcholesta-8(9),14,24-trien-3beta-ol is reduced to 4,4-dimethylcholesta-8(9),24-dien-3beta-ol [TM7SF2]: 4,4DMCHtOL [endoplasmic reticulum membrane] [endoplasmic reticulum membrane] + H+ [cytosol] [cytosol] + NADPH [cytosol] [cytosol] => NADP+ [cytosol] [cytosol] + 14DMLANOL [endoplasmic reticulum membrane] [endoplasmic reticulum membrane]
   catalyst: TM7SF2 [endoplasmic reticulum membrane] [endoplasmic reticulum membrane]
   Reactome R-SPO-194698, GO:0050613, EC 1.3.1.70
   This event has been computationally inferred from an event that has been demonstrated in another species.The inference is based on the homology mapping from PANTHER. Briefly, reactions for which all involved PhysicalEntities (in input, output and catalyst) have a mapped orthologue/paralogue (for complexes at least 75% of components must have a mapping) are inferred to the other species. High level events are also inferred for these events to allow for easier navigation.More details and caveats of the event inference in Reactome. For details on PANTHER see also: http://www.pantherdb.org/about.jsp
198. LTA4H:Zn2+ hydrolyses 4S(5)-epoxy-17(R)-HDHA to AT-RvD3 or AT-RvD4: 4S(5)-epoxy-17(R)-HDHA [cytosol] [cytosol] + H2O [cytosol] [cytosol] => AT-RvD3, AT-RvD4 [cytosol] [cytosol]
   catalyst: LTA4H:Zn2+ [cytosol] [cytosol]
   Reactome R-SPO-9020270, GO:0004301, EC 3.3.2.10
   This event has been computationally inferred from an event that has been demonstrated in another species.The inference is based on the homology mapping from PANTHER. Briefly, reactions for which all involved PhysicalEntities (in input, output and catalyst) have a mapped orthologue/paralogue (for complexes at least 75% of components must have a mapping) are inferred to the other species. High level events are also inferred for these events to allow for easier navigation.More details and caveats of the event inference in Reactome. For details on PANTHER see also: http://www.pantherdb.org/about.jsp
199. 1-acyl LPE is hydrolyzed to GPETA by PLA2G4C: 1-acyl LPE [endoplasmic reticulum membrane] [endoplasmic reticulum membrane] + H2O [cytosol] [cytosol] => LCFA(-) [endoplasmic reticulum membrane] [endoplasmic reticulum membrane] + GPETA [cytosol] [cytosol]
   catalyst: Homologues of PLA2G4C [endoplasmic reticulum membrane] [endoplasmic reticulum membrane]
   Reactome R-SPO-1482571, GO:0004622, EC 3.1.1.5
   This event has been computationally inferred from an event that has been demonstrated in another species.The inference is based on the homology mapping from PANTHER. Briefly, reactions for which all involved PhysicalEntities (in input, output and catalyst) have a mapped orthologue/paralogue (for complexes at least 75% of components must have a mapping) are inferred to the other species. High level events are also inferred for these events to allow for easier navigation.More details and caveats of the event inference in Reactome. For details on PANTHER see also: http://www.pantherdb.org/about.jsp
200. PI4P is dephosphorylated to PI by SYNJ at the plasma membrane: H2O [cytosol] [cytosol] + PI4P [plasma membrane] [plasma membrane] => PI [plasma membrane] [plasma membrane] + Pi [cytosol] [cytosol]
   catalyst: SYNJs,OCRL [cytosol] [cytosol]
   Reactome R-SPO-1675988, GO:0034596
   This event has been computationally inferred from an event that has been demonstrated in another species.The inference is based on the homology mapping from PANTHER. Briefly, reactions for which all involved PhysicalEntities (in input, output and catalyst) have a mapped orthologue/paralogue (for complexes at least 75% of components must have a mapping) are inferred to the other species. High level events are also inferred for these events to allow for easier navigation.More details and caveats of the event inference in Reactome. For details on PANTHER see also: http://www.pantherdb.org/about.jsp
201. PI4P is dephosphorylated to PI by SACM1L at the ER membrane: PI4P [endoplasmic reticulum membrane] [endoplasmic reticulum membrane] + H2O [cytosol] [cytosol] => PI [endoplasmic reticulum membrane] [endoplasmic reticulum membrane] + Pi [cytosol] [cytosol]
   catalyst: SACM1L [endoplasmic reticulum membrane] [endoplasmic reticulum membrane]
   Reactome R-SPO-1676124, GO:0034596
   This event has been computationally inferred from an event that has been demonstrated in another species.The inference is based on the homology mapping from PANTHER. Briefly, reactions for which all involved PhysicalEntities (in input, output and catalyst) have a mapped orthologue/paralogue (for complexes at least 75% of components must have a mapping) are inferred to the other species. High level events are also inferred for these events to allow for easier navigation.More details and caveats of the event inference in Reactome. For details on PANTHER see also: http://www.pantherdb.org/about.jsp
202. PCho and CTP are condensed to CDP-Cho by PCYT1 dimer: CTP [cytosol] [cytosol] + PCho [cytosol] [cytosol] => CDP-Cho [cytosol] [cytosol] + PPi [cytosol] [cytosol]
   catalyst: PCYT1 dimer [endoplasmic reticulum membrane] [endoplasmic reticulum membrane]
   Reactome R-SPO-1483081, GO:0004105, EC 2.7.7.15
   This event has been computationally inferred from an event that has been demonstrated in another species.The inference is based on the homology mapping from PANTHER. Briefly, reactions for which all involved PhysicalEntities (in input, output and catalyst) have a mapped orthologue/paralogue (for complexes at least 75% of components must have a mapping) are inferred to the other species. High level events are also inferred for these events to allow for easier navigation.More details and caveats of the event inference in Reactome. For details on PANTHER see also: http://www.pantherdb.org/about.jsp
203. Reduction of isocaproaldehyde to 4-methylpentan-1-ol: H+ [cytosol] [cytosol] + NADPH [cytosol] [cytosol] + ISCAL [cytosol] [cytosol] => MePeOH [cytosol] [cytosol] + NADP+ [cytosol] [cytosol]
   catalyst: Homologues of AKR1B1 [cytosol] [cytosol]
   Reactome R-SPO-196060, GO:0004032, EC 1.1.1.21
   This event has been computationally inferred from an event that has been demonstrated in another species.The inference is based on the homology mapping from PANTHER. Briefly, reactions for which all involved PhysicalEntities (in input, output and catalyst) have a mapped orthologue/paralogue (for complexes at least 75% of components must have a mapping) are inferred to the other species. High level events are also inferred for these events to allow for easier navigation.More details and caveats of the event inference in Reactome. For details on PANTHER see also: http://www.pantherdb.org/about.jsp
204. 2-hydroxyphytanoyl-CoA => pristanal + formyl-CoA: 3S2HPhy-CoA [peroxisomal matrix] [peroxisomal matrix] => Pristanal [peroxisomal matrix] [peroxisomal matrix] + FOR-CoA [peroxisomal matrix] [peroxisomal matrix]
   catalyst: HACL1 tetramer [peroxisomal matrix] [peroxisomal matrix]
   Reactome R-SPO-389611, GO:0016830, EC 4.1
   This event has been computationally inferred from an event that has been demonstrated in another species.The inference is based on the homology mapping from PANTHER. Briefly, reactions for which all involved PhysicalEntities (in input, output and catalyst) have a mapped orthologue/paralogue (for complexes at least 75% of components must have a mapping) are inferred to the other species. High level events are also inferred for these events to allow for easier navigation.More details and caveats of the event inference in Reactome. For details on PANTHER see also: http://www.pantherdb.org/about.jsp
205. PI is phosphorylated to PI4P by PI4KB at the Golgi membrane: ATP [cytosol] [cytosol] + PI [Golgi membrane] [Golgi membrane] => ADP [cytosol] [cytosol] + PI4P [Golgi membrane] [Golgi membrane]
   catalyst: ARF1/3:GTP:PI4KB [Golgi membrane] [Golgi membrane]
   Reactome R-SPO-1675883, GO:0004430, EC 2.7.1.67
   This event has been computationally inferred from an event that has been demonstrated in another species.The inference is based on the homology mapping from PANTHER. Briefly, reactions for which all involved PhysicalEntities (in input, output and catalyst) have a mapped orthologue/paralogue (for complexes at least 75% of components must have a mapping) are inferred to the other species. High level events are also inferred for these events to allow for easier navigation.More details and caveats of the event inference in Reactome. For details on PANTHER see also: http://www.pantherdb.org/about.jsp
206. PI is phosphorylated to PI5P by PIP5K1A/B at the plasma membrane: ATP [cytosol] [cytosol] + PI [plasma membrane] [plasma membrane] => ADP [cytosol] [cytosol] + PI5P [plasma membrane] [plasma membrane]
   catalyst: its3 [cytosol] [cytosol]
   Reactome R-SPO-1675810, GO:0052810, EC 2.7.1
   This event has been computationally inferred from an event that has been demonstrated in another species.The inference is based on the homology mapping from PANTHER. Briefly, reactions for which all involved PhysicalEntities (in input, output and catalyst) have a mapped orthologue/paralogue (for complexes at least 75% of components must have a mapping) are inferred to the other species. High level events are also inferred for these events to allow for easier navigation.More details and caveats of the event inference in Reactome. For details on PANTHER see also: http://www.pantherdb.org/about.jsp
207. ALPI dimer hydrolyses phosphate monoesters: phosphate monoester [extracellular region] [extracellular region] + H2O [extracellular region] [extracellular region] => Alcohol [extracellular region] [extracellular region] + Pi [extracellular region] [extracellular region]
   catalyst: ALPI:2Ca2+:Mg2+ dimer [plasma membrane] [plasma membrane]
   Reactome R-SPO-8878787, GO:0004035, EC 3.1.3.1
   This event has been computationally inferred from an event that has been demonstrated in another species.The inference is based on the homology mapping from PANTHER. Briefly, reactions for which all involved PhysicalEntities (in input, output and catalyst) have a mapped orthologue/paralogue (for complexes at least 75% of components must have a mapping) are inferred to the other species. High level events are also inferred for these events to allow for easier navigation.More details and caveats of the event inference in Reactome. For details on PANTHER see also: http://www.pantherdb.org/about.jsp
208. PE is hydrolyzed to 2-acyl LPE by PLA2G4C: PE [endoplasmic reticulum membrane] [endoplasmic reticulum membrane] + H2O [cytosol] [cytosol] => LCFA(-) [endoplasmic reticulum membrane] [endoplasmic reticulum membrane] + 2-acyl LPE [endoplasmic reticulum membrane] [endoplasmic reticulum membrane]
   catalyst: Homologues of PLA2G4C [endoplasmic reticulum membrane] [endoplasmic reticulum membrane]
   Reactome R-SPO-1482892, GO:0008970, EC 3.1.1.32
   This event has been computationally inferred from an event that has been demonstrated in another species.The inference is based on the homology mapping from PANTHER. Briefly, reactions for which all involved PhysicalEntities (in input, output and catalyst) have a mapped orthologue/paralogue (for complexes at least 75% of components must have a mapping) are inferred to the other species. High level events are also inferred for these events to allow for easier navigation.More details and caveats of the event inference in Reactome. For details on PANTHER see also: http://www.pantherdb.org/about.jsp
209. PI is hydrolyzed to 2-acyl LPI by PLA2[13]: PI [endoplasmic reticulum membrane] [endoplasmic reticulum membrane] + H2O [cytosol] [cytosol] => LCFA(-) [endoplasmic reticulum membrane] [endoplasmic reticulum membrane] + 2-acyl LPI [endoplasmic reticulum membrane] [endoplasmic reticulum membrane]
   catalyst: PLA2(13) [cytosol] [cytosol]
   Reactome R-SPO-1482932, GO:0008970, EC 3.1.1.32
   This event has been computationally inferred from an event that has been demonstrated in another species.The inference is based on the homology mapping from PANTHER. Briefly, reactions for which all involved PhysicalEntities (in input, output and catalyst) have a mapped orthologue/paralogue (for complexes at least 75% of components must have a mapping) are inferred to the other species. High level events are also inferred for these events to allow for easier navigation.More details and caveats of the event inference in Reactome. For details on PANTHER see also: http://www.pantherdb.org/about.jsp
210. MLCL is hydrolyzed to DLCL by PLA2G4A (IM): H2O [mitochondrial matrix] [mitochondrial matrix] + MLCL [mitochondrial inner membrane] [mitochondrial inner membrane] => DLCL [mitochondrial inner membrane] [mitochondrial inner membrane] + LCFA(-) [mitochondrial inner membrane] [mitochondrial inner membrane]
   catalyst: PLA2G4A:Ca2+ [mitochondrial inner membrane] [mitochondrial inner membrane]
   Reactome R-SPO-1482759, GO:0004623, EC 3.1.1.4
   This event has been computationally inferred from an event that has been demonstrated in another species.The inference is based on the homology mapping from PANTHER. Briefly, reactions for which all involved PhysicalEntities (in input, output and catalyst) have a mapped orthologue/paralogue (for complexes at least 75% of components must have a mapping) are inferred to the other species. High level events are also inferred for these events to allow for easier navigation.More details and caveats of the event inference in Reactome. For details on PANTHER see also: http://www.pantherdb.org/about.jsp
211. PC is hydrolyzed to 2-acyl LPC by PLA2G4C: PC [endoplasmic reticulum membrane] [endoplasmic reticulum membrane] + H2O [cytosol] [cytosol] => LCFA(-) [endoplasmic reticulum membrane] [endoplasmic reticulum membrane] + 2-acyl LPC [endoplasmic reticulum membrane] [endoplasmic reticulum membrane]
   catalyst: Homologues of PLA2G4C [endoplasmic reticulum membrane] [endoplasmic reticulum membrane]
   Reactome R-SPO-1482827, GO:0008970, EC 3.1.1.32
   This event has been computationally inferred from an event that has been demonstrated in another species.The inference is based on the homology mapping from PANTHER. Briefly, reactions for which all involved PhysicalEntities (in input, output and catalyst) have a mapped orthologue/paralogue (for complexes at least 75% of components must have a mapping) are inferred to the other species. High level events are also inferred for these events to allow for easier navigation.More details and caveats of the event inference in Reactome. For details on PANTHER see also: http://www.pantherdb.org/about.jsp
212. PC is hydrolyzed to 1-acyl LPC by PLA2[5]: PC [endoplasmic reticulum membrane] [endoplasmic reticulum membrane] + H2O [cytosol] [cytosol] => LCFA(-) [endoplasmic reticulum membrane] [endoplasmic reticulum membrane] + 1-acyl LPC [endoplasmic reticulum membrane] [endoplasmic reticulum membrane]
   catalyst: PLA2(5) [cytosol] [cytosol]
   Reactome R-SPO-1482856, GO:0004623, EC 3.1.1.4
   This event has been computationally inferred from an event that has been demonstrated in another species.The inference is based on the homology mapping from PANTHER. Briefly, reactions for which all involved PhysicalEntities (in input, output and catalyst) have a mapped orthologue/paralogue (for complexes at least 75% of components must have a mapping) are inferred to the other species. High level events are also inferred for these events to allow for easier navigation.More details and caveats of the event inference in Reactome. For details on PANTHER see also: http://www.pantherdb.org/about.jsp
213. PI(3,5)P2 is dephosphorylated to PI3P by SYNJ at the plasma membrane: PI(3,5)P2 [plasma membrane] [plasma membrane] + H2O [cytosol] [cytosol] => PI3P [plasma membrane] [plasma membrane] + Pi [cytosol] [cytosol]
   catalyst: SYNJs,OCRL [cytosol] [cytosol]
   Reactome R-SPO-1675836, GO:0043813, EC 3.1.3
   This event has been computationally inferred from an event that has been demonstrated in another species.The inference is based on the homology mapping from PANTHER. Briefly, reactions for which all involved PhysicalEntities (in input, output and catalyst) have a mapped orthologue/paralogue (for complexes at least 75% of components must have a mapping) are inferred to the other species. High level events are also inferred for these events to allow for easier navigation.More details and caveats of the event inference in Reactome. For details on PANTHER see also: http://www.pantherdb.org/about.jsp
214. PI(4,5)P2, PI(3,4)P2 and PI(3,4,5)P3 are dephosphorylated to PI5P, PI3P and PI(3,4)P by INPP5F at the endosome membrane: PI(4,5)P2, PI(3,4)P2, PI(3,4,5)P3 [early endosome membrane] [early endosome membrane] + H2O [cytosol] [cytosol] => Pi [cytosol] [cytosol] + PI5P, PI3P, PI(3,5)P2 [early endosome membrane] [early endosome membrane]
   catalyst: Homologues of INPP5F [early endosome membrane] [early endosome membrane]
   Reactome R-SPO-8849969, GO:0034596
   This event has been computationally inferred from an event that has been demonstrated in another species.The inference is based on the homology mapping from PANTHER. Briefly, reactions for which all involved PhysicalEntities (in input, output and catalyst) have a mapped orthologue/paralogue (for complexes at least 75% of components must have a mapping) are inferred to the other species. High level events are also inferred for these events to allow for easier navigation.More details and caveats of the event inference in Reactome. For details on PANTHER see also: http://www.pantherdb.org/about.jsp